Curated chemical-gene interactions, Comparative Toxicogenomics Database
Organism: Mus musculus

The compound results in increased expression of mRNA:
- Cpt1b, Ucp1 (PMID 29910772)

The compound results in decreased expression of mRNA:
- Adrb3 (PMID 29910772)

Interactions in context:
- [3-(2-ethylphenoxy)-1-(1,2,3,4-tetrahydronaphth-1-ylamino)-2-propanol oxalate results in increased expression of ADRB3 mRNA] which results in increased susceptibility to the compound (PMID 10725275)
- the compound binds to and results in increased activity of ADRB3 protein (PMID 16399693)
- the compound inhibits the reaction [Rosiglitazone results in increased expression of ADRB3 mRNA] (PMID 29910772)
- the compound promotes the reaction [Rosiglitazone results in increased expression of CPT1B mRNA] (PMID 29910772)
- the compound promotes the reaction [Rosiglitazone results in increased expression of UCP1 mRNA] (PMID 29910772)
- the compound promotes the reaction [Rosiglitazone results in increased expression of UCP1 protein] (PMID 29910772)
- [Rosiglitazone results in increased susceptibility to the compound] which results in increased expression of UCP1 mRNA (PMID 29910772)
- [Rosiglitazone results in increased susceptibility to the compound] which results in increased expression of UCP1 protein (PMID 29910772)

Effects on cell and tissue processes:
- the compound inhibits the reaction [[[Dexamethasone co-treated with 1-Methyl-3-isobutylxanthine co-treated with INS1 protein] affects cellular lipid metabolic process] which results in increased abundance of Lipids], in Skull, Bone Marrow, Stromal Cells, Cell Line (PMID 34323617)
- the compound promotes the reaction [Rosiglitazone results in increased positive regulation of oxidative phosphorylation uncoupler activity], in Adipose Tissue, White (PMID 29910772)
- the compound results in increased positive regulation of oxidative phosphorylation uncoupler activity, in Adipose Tissue, White (PMID 29910772)
- [Rosiglitazone results in increased susceptibility to the compound] which results in increased positive regulation of oxidative phosphorylation uncoupler activity, in Adipose Tissue, White (PMID 29910772)

Compound: disodium (R,R)-5-(2-((2-(3-chlorophenyl)-2-hydroxyethyl)-amino)propyl)-1,3-benzodioxole-2,3-dicarboxylate (MeSH C076126)
